Relations of Homo sapiens TMF1 in Comparative Toxicogenomics Database, through Pathway Commons
Pathway Commons computed the links between genes from records about chemicals. Many just mean that two genes share a chemical or a treatment in the cited papers.

TMF1 has its state changed by AQP7 [PMID 11972053, 32406909]; AQP9 [PMID 11972053, 19341753, 32406909]; AS3MT [PMID 28537708, 32406909]; CTSL [PMID 23968587, 32406909]; GSTO1 [PMID 16930657, 32406909]; OGA; PNP [PMID 12928150, 19248796, 32406909]; SLCO1B1 [PMID 16479312, 32406909].
TMF1 is affected by (-)-demecolcine [PMID 23649840]; CGP 52608 [PMID 28238834]; FR900359 [PMID 37730182]; Lactic Acid [PMID 30851411]; Mercury [PMID 16823088]; Resveratrol [PMID 23557933]; Selenium [PMID 19244175]; Vincristine [PMID 23649840]; Vitamin E [PMID 19244175]; aflatoxin B1 [PMID 27153756]; all-trans-retinoic acid [PMID 33167477]; aristolochic acid A [PMID 33212167]; arsenite(3-) [PMID 32406909]; atrazine [PMID 22378314]; benzo[a]pyrene [PMID 27901495]; benzo[a]pyrene diol epoxide I [PMID 19150397]; bisphenol A [PMID 31601247]; butanal [PMID 26079696]; caffeine [PMID 35688186]; clorgyline [PMID 19691856]; copper(II) sulfate [PMID 19549813]; cyclosporin A [PMID 20106945]; dicrotophos [PMID 28302478]; enzyme inhibitor [PMID 23301498]; ethyl methanesulfonate [PMID 23649840].
TMF1 is affected by lead(0) [PMID 28903495]; methyl methanesulfonate [PMID 23649840]; methylmercury chloride [PMID 28001369]; paracetamol [PMID 21420995]; perfluorooctane-1-sulfonic acid [PMID 27153767]; phenobarbital [PMID 19159669]; phenylmercury acetate [PMID 26272509]; sodium dichromate [PMID 17685462]; sunitinib [PMID 31533062]; testosterone enanthate [PMID 17440010]; thapsigargin [PMID 22378314]; trichostatin A [PMID 24935251, 26272509]; tunicamycin [PMID 22378314]; valproic acid [PMID 23179753].
TMF1 is in a complex with G3BP1; RORA.